SynGO synapse annotation of Kctd12
GO-CAM causal activity model. Organism: Mus musculus.
Rationale: Figure 1: identification of KCTD8, KCTD12, KCTD12B and KCTD16 as subunits of native GABAB receptors by AP+ MS of both GABAB1 and GABAB2 receptors. No KCTD-specific peptides were detected in affinity purifications with anti-GABAB1 and anti-GABAB2 from brains of GABAB1 and GABAB2 knockout mice, respectively. Co-assembly of the identified KCTD proteins with native GABAB receptors was further corroborated by reverse affinity purifications (Supplementary Fig. 3C + 6), western blot analysis of native gel separations of brain membrane fractions (Fig. 1C) and affinity purifications of membrane fractions of HEK293 cells expressing various combinations of differentially tagged GABAB1, GABAB2 and KCTD12 proteins (Supplementary Fig. 7a) Figure 3a: current traces recorded in whole oocytes from heteromeric Kir3.1/3.2 channels in response to 60-s applications of GABA to GABAB receptors assembled from GABAB1 and GABAB2 (GABAB) either alone or in combination with KCTD proteins (GABAB1KCTDx). The responses of GABAB1 KCTD12 receptors showed pronounced desensitization. Supplementary Fig. 10: the KCTD12-induced desensitization was specific for GABAB receptors and was not observed when GABAB2(Y902A), a mutant precluding KCTD binding, was co-assembled into the receptor complexes. Figure 4a-b: Experiments in CHO cells co-expressing GABAB, Kir3.1/3.2 channels and the different KCTD proteins. GABAB-activated Kir3 currents elicited by 25-s applications of baclofen closely recapitulated the pronounced differences in kinetics and extent of desensitization seen in oocytes. Figure 4c: In addition to their impact on the kinetics, KCTD12 significantly influences the agonist concentration dependence of the GABAB responses as determined by apparent dose- response relationships with baclofen Figure 4d: the KCTD effects were examined in cultured hippocampal neurons. On transfection with the four KCTD proteins, a significant increase in steady-state desensitization was obtained with KCTDs 12 and 12b only. Moreover, KCTDs 12 and 12b also induced a significant decrease in the 20-80% rise time Supplementary Fig. 13: These effects of KCTD proteins on GABAB receptors in hippocampal neurons were corroborated by a dominant-negative transgenic approach and short hairpin RNA (shRNA)-mediated knockdown of KCTD protein. Taken together, the paper demonstrates that KCTD proteins endow GABAB receptors with subtype-specific properties of their G-protein signalling, regulating the the activity of voltage-gated calcium and inward-rectifier potassium channels. Since KCTD12, GABAB receptors, Kir3 channels and CaV channels all localize to both the pre- and postsynaptic membrane, the GO-term "G protein-coupled neurotransmitter receptor activity involved in regulation of postsynaptic membrane potential" was selected, as well as "G protein-coupled neurotransmitter receptor activity involved in regulation of presynaptic membrane potential" (annotation #5572). Experimental description: "To test whether co-assembled KCTD proteins alter the functional properties of GABAB receptors, GABAB(1,2) or GABAB(1,2)-KCTD heteromultimers were co-expressed in Xenopus oocytes or Chinese hamster ovary (CHO) cells together with the Gbc-regulated effector ion channels Kir3 or Cav2.1/Cav2.2 (corresponding to P/Q-type and N-type channels)." "Finally, the KCTD effects were examined in cultured hippocampal neurons, which show robust Kir3-mediated GABAB responses18 and express KCTD proteins 8, 12 and 16 (Supplementary Fig. 11)." Genebank accession number: AY267461 (primary sequence in Supplementary Fig. 4)
Gene products: Kctd12

Annotated activities:
1. G protein-coupled neurotransmitter receptor activity, enabled by Kctd12 [RNAi, cell-based assay, direct assay, electrophysiology assay, over expression analysis: PMID 20400944]
   occurs in: GABA-ergic synapse (part of hippocampal formation) [PMID 20400944]